MNXR174455: furin

Reaction: a mature protein = a protein precursor
Not balanced or not checked.
EC numbers: 3.4.21.75 (furin)

The same reaction in each source database:
- ModelSEED rxn18107 (furin; 3.4.21.75-RXN.c; PACE; PC1; SPC3; dibasic processing enzyme; paired basic amino acid cleaving enzyme; paired basic amino acid converting enzyme; prohormone convertase; proprotein convertase; serine proteinase PACE): protein-precursor = mature-protein
